Na+ Channel Mutation That Causes Both Brugada and Long-QT Syndrome Phenotypes: A Simulation Study of Mechanism (CellML model, repository ModelEngineering/ExplorerSB)

Publication: PMID 11889015

This CellML model represents the INa1795insD endocardial cell. For more details on the curation status of this model please see this separate notes document.
ABSTRACT: BACKGROUND: Complex physiological interactions determine the functional consequences of gene abnormalities and make mechanistic interpretation of phenotypes extremely difficult. A recent example is a single mutation in the C terminus of the cardiac Na(+) channel, 1795insD. The mutation causes two distinct clinical syndromes, long QT (LQT) and Brugada, leading to life-threatening cardiac arrhythmias. Coexistence of these syndromes is seemingly paradoxical; LQT is associated with enhanced Na(+) channel function, and Brugada with reduced function. METHODS AND RESULTS: Using a computational approach, we demonstrate that the 1795insD mutation exerts variable effects depending on the myocardial substrate. We develop Markov models of the wild-type and 1795insD cardiac Na(+) channels. By incorporating the models into a virtual transgenic cell, we elucidate the mechanism by which 1795insD differentially disrupts cellular electrical behavior in epicardial and midmyocardial cell types. We provide a cellular mechanistic basis for the ECG abnormalities observed in patients carrying the 1795insD gene mutation. CONCLUSIONS: We demonstrate that the 1795insD mutation can cause both LQT and Brugada syndromes through interaction with the heterogeneous myocardium in a rate-dependent manner. The results highlight the complexity and multiplicity of genotype-phenotype relationships, and the usefulness of computational approaches in establishing a mechanistic link between genetic defects and functional abnormalities.
The original paper reference is cited below:
Na+ Channel Mutation That Causes Both Brugada and Long-QT Syndrome Phenotypes: A Simulation Study of Mechanism, Colleen E. Clancy and Yoram Rudy, 2002, Circulation , 105, 1208-1213. PubMed ID: 11889015

Component membrane
  values: V = -89.179 millivolt, R = 8314 joule per kilomole kelvin, T = 310 kelvin, F = 96485 coulomb per mole, Cm = 0.001 microF, stim_start = 3 second, stim_end = 9 second, stim_period = 1, stim_duration = 0.002 second, stim_amplitude = -50 microA per microF
  I_st = {stim_amplitude if time >= stim_start and time <= stim_end and time - stim_start - floor((time - stim_start) / stim_period) * stim_period <= stim_duration; otherwise 0}
  d(V)/dtime = (-1) / Cm * (i_Na + i_Ca_L + i_Ca_T + i_Kr + i_Ks + i_K_Na + i_K_ATP + i_to + i_K1 + i_Kp + i_NaCa + i_p_Ca + i_Na_b + i_Ca_b + i_NaK + i_ns_Ca + I_st)
  dVdt = (-1) / Cm * (i_Na + i_Ca_L + i_Ca_T + i_Kr + i_Ks + i_K_Na + i_K_ATP + i_to + i_K1 + i_Kp + i_NaCa + i_p_Ca + i_Na_b + i_Ca_b + i_NaK + i_ns_Ca + I_st)
Component fast_sodium_current
  values: g_Na = 23.5 milliS per microF
  i_Na = g_Na * P_O_Na * (V - E_Na)
  E_Na = R * T / F * ln(Nao / Nai)
Component Na_channel_states
  values: P_LO = 4.128e-17, P_UO = 3.923e-13, P_LC1 = 5.498e-14, P_LC2 = 1.186e-11, P_LC3 = 9.604e-10, P_UIF = 2.127e-10, P_UC1 = 5.224e-10, P_UC2 = 1.127e-07, P_UC3 = 9.126e-06, P_UIC3 = 3.715e-06, P_UIC2 = 4.589e-08, P_UIM1 = 5.952e-11, P_UIM2 = 9.56e-13
  P_O_Na = P_LO + P_UO
  d(P_LC3)/dtime = (-(0.95 + alpha_11)) * P_LC3 + 0.0001 * P_UC3 + beta_11 * P_LC2
  d(P_LC2)/dtime = (-(beta_11 + 0.95 + alpha_12)) * P_LC2 + alpha_11 * P_LC3 + beta_12 * P_LC1 + 0.0001 * P_UC2
  d(P_LC1)/dtime = (-(beta_12 + alpha_13 + 0.95)) * P_LC1 + alpha_12 * P_LC2 + beta_13 * P_LO + 0.0001 * P_UC1
  d(P_LO)/dtime = (-(0.95 + beta_13)) * P_LO + 0.0001 * P_UO + alpha_13 * P_LC1
  d(P_UIF)/dtime = (-(beta_2 + alpha_3 + alpha_4 + beta_12)) * P_UIF + beta_3 * P_UC1 + beta_4 * P_UIM1 + alpha_2 * P_UO + alpha_12 * P_UIC2
  d(P_UIC3)/dtime = (-(alpha_3 + alpha_11)) * P_UIC3 + beta_3 * P_UC3 + beta_11 * P_UIC2
  d(P_UIC2)/dtime = (-(alpha_3 + alpha_12 + beta_11)) * P_UIC2 + beta_3 * P_UC2 + beta_12 * P_UIF + alpha_11 * P_UIC3
  d(P_UIM1)/dtime = (-(alpha_5 + beta_4)) * P_UIM1 + beta_5 * P_UIM2 + alpha_4 * P_UIF
  d(P_UIM2)/dtime = alpha_5 * P_UIM1 - beta_5 * P_UIM2
  d(P_UC3)/dtime = (-(beta_3 + alpha_11 + 0.0001)) * P_UC3 + alpha_3 * P_UIC3 + beta_11 * P_UC2 + 0.95 * P_LC3
  d(P_UC2)/dtime = (-(beta_11 + beta_3 + alpha_12 + 0.0001)) * P_UC2 + alpha_11 * P_UC3 + beta_12 * P_UC1 + alpha_3 * P_UIC2 + 0.95 * P_LC2
  d(P_UC1)/dtime = (-(beta_12 + alpha_13 + beta_3 + 0.0001)) * P_UC1 + alpha_12 * P_UC2 + beta_13 * P_UO + alpha_3 * P_UIF + 0.95 * P_LC1
  d(P_UO)/dtime = (-(alpha_2 + beta_13 + 0.0001)) * P_UO + beta_2 * P_UIF + alpha_13 * P_UC1 + 0.95 * P_LO
  alpha_11 = 3802 / (0.1027 * exp((-V) / 17) + 0.2 * exp((-V) / 150))
  alpha_12 = 3802 / (0.1027 * exp((-V) / 15) + 0.23 * exp((-V) / 150))
  alpha_13 = 3802 / (0.1027 * exp((-V) / 12) + 0.25 * exp((-V) / 150))
  beta_11 = 191.7 * exp((-V) / 20.3)
  beta_12 = 200 * exp((-(V - 5)) / 20.3)
  beta_13 = 220 * exp((-(V - 10)) / 20.3)
  alpha_2 = 9178 * exp(V / 29.68)
  beta_2 = alpha_13 * alpha_2 * alpha_3 / (beta_13 * beta_3)
  alpha_3 = 0.00037933 * exp((-V) / 7.7) / 2.5
  beta_3 = 8.4 + 0.02 * V
  alpha_4 = alpha_2 / 100
  beta_4 = alpha_3
  alpha_5 = alpha_2 / 35000
  beta_5 = alpha_3 / 20
Component L_type_Ca_channel
  values: gamma_Nai = 0.75, gamma_Nao = 0.75, gamma_Ki = 0.75, gamma_Ko = 0.75, P_Ca = 0.00054 cm per second, P_Na = 6.75e-07 cm per second, P_K = 1.93e-07 cm per second, gamma_Cai = 1, gamma_Cao = 0.341
  I_CaCa = P_Ca * 2^2 * V * F^2 / (R * T) * (gamma_Cai * Cai * exp(2 * V * F / (R * T)) - gamma_Cao * Cao) / (exp(2 * V * F / (R * T)) - 1)
  I_CaNa = P_Na * 1^2 * V * F^2 / (R * T) * (gamma_Nai * Nai * exp(1 * V * F / (R * T)) - gamma_Nao * Nao) / (exp(1 * V * F / (R * T)) - 1)
  I_CaK = P_K * 1^2 * V * F^2 / (R * T) * (gamma_Ki * Ki * exp(1 * V * F / (R * T)) - gamma_Ko * Ko) / (exp(1 * V * F / (R * T)) - 1)
  i_CaCa = d * f * f_Ca * I_CaCa
  i_CaNa = d * f * f_Ca * I_CaNa
  i_CaK = d * f * f_Ca * I_CaK
  i_Ca_L = i_CaCa + i_CaK + i_CaNa
Component L_type_Ca_channel_d_gate
  values: d = 3.085e-06
  E0_d = V + 10
  d_infinity = 1 / (1 + exp((-E0_d) / 6.24))
  tau_d = {0.001 / (0.035 * 6.24) if abs(E0_d) < 1e-05; otherwise 0.001 * d_infinity * (1 - exp((-E0_d) / 6.24)) / (0.035 * E0_d)}
  alpha_d = d_infinity / tau_d
  beta_d = (1 - d_infinity) / tau_d
  d(d)/dtime = alpha_d * (1 - d) - beta_d * d
Component L_type_Ca_channel_f_gate
  values: f = 0.9998
  f_infinity = 1 / (1 + exp((V + 32) / 8)) + 0.6 / (1 + exp((50 - V) / 20))
  tau_f = 0.001 / (0.0197 * exp(-(0.0337 * (V + 10))^2) + 0.02)
  alpha_f = f_infinity / tau_f
  beta_f = (1 - f_infinity) / tau_f
  d(f)/dtime = alpha_f * (1 - f) - beta_f * f
Component L_type_Ca_channel_f_Ca_gate
  values: Km_Ca = 0.0006 millimolar
  f_Ca = 1 / (1 + Cai / Km_Ca)
Component T_type_Ca_channel
  values: g_CaT = 0.05 milliS per microF
  i_Ca_T = g_CaT * b * b * g * (V - E_Ca)
Component T_type_Ca_channel_b_gate
  values: b = 0.00095
  b_inf = 1 / (1 + exp((-(V + 14)) / 10.8))
  tau_b = 0.0037 + 0.0061 / (1 + exp((V + 25) / 4.5))
  d(b)/dtime = (b_inf - b) / tau_b
Component T_type_Ca_channel_g_gate
  values: g = 0.9946
  g_inf = 1 / (1 + exp((V + 60) / 5.6))
  tau_g = {(-0.000875) * V + 0.012 if V <= 0; otherwise 0.012}
  d(g)/dtime = (g_inf - g) / tau_g
Component rapid_delayed_rectifier_potassium_current
  i_Kr = g_Kr * P_O * (V - E_Kr)
  g_Kr = 0.0135 * Ko^0.59
  E_Kr = R * T / F * ln(Ko / Ki)
Component Kr_channel_states
  values: P_O = 1.032e-10, P_C1 = 3.286e-08, P_C2 = 1.63e-08, P_C3 = 4.95e-06, P_I = 3.135e-11, alpha_in = 2172 per second, beta_in = 1077 per second
  d(P_C3)/dtime = beta * P_C2 - alpha * P_C3
  d(P_C2)/dtime = (-(beta + alpha_in)) * P_C2 + alpha * P_C3 + beta_in * P_C1
  d(P_C1)/dtime = (-(beta_in + alpha_alpha + alpha_alpha)) * P_C1 + alpha_in * P_C2 + beta_beta * P_O + mu * P_I
  d(P_O)/dtime = (-(beta_beta + beta_i)) * P_O + alpha_alpha * P_C1 + alpha_i * P_I
  d(P_I)/dtime = (-(mu + alpha_i)) * P_I + alpha_alpha * P_C1 + beta_i * P_O
  alpha = 55.5 * exp(0.0554715 * (V - 12))
  beta = 2.357 * exp((-0.036588) * V)
  alpha_alpha = 65.5 * exp(0.0554715 * (V - 36))
  beta_beta = 2.9357 * exp((-0.02158) * V)
  alpha_i = 439 * exp((-0.02352) * (V + 25)) * 4.5 / Ko
  beta_i = 656 * exp(0.000942 * V) * 4.5^0.3 / Ko^0.3
  mu = alpha_i * beta_beta * alpha_alpha / (alpha_alpha * beta_i)
Component slow_delayed_rectifier_potassium_current
  values: PNaK = 0.01833
  E_Ks = R * T / F * ln((Ko + PNaK * Nao) / (Ki + PNaK * Nai))
  g_Ks = 0.968 * 0.433 * (1 + 0.6 / (1 + (3.8e-05 / Cai)^1.4))
  i_Ks = g_Ks * xs1 * xs2 * (V - E_Ks)
Component slow_delayed_rectifier_potassium_current_xs1_gate
  values: xs1 = 0.00437
  xs1_infinity = 1 / (1 + exp((-(V - 1.5)) / 16.7))
  tau_xs1 = 0.001 / (7.19e-05 * (V + 30) / (1 - exp((-0.148) * (V + 30))) + 0.000131 * (V + 30) / (exp(0.0687 * (V + 30)) - 1))
  d(xs1)/dtime = (xs1_infinity - xs1) / tau_xs1
Component slow_delayed_rectifier_potassium_current_xs2_gate
  values: xs2 = 0.00437
  xs2_infinity = 1 / (1 + exp((-(V - 1.5)) / 16.7))
  tau_xs2 = 4 * 0.001 / (7.19e-05 * (V + 30) / (1 - exp((-0.148) * (V + 30))) + 0.000131 * (V + 30) / (exp(0.0687 * (V + 30)) - 1))
  d(xs2)/dtime = (xs2_infinity - xs2) / tau_xs2
Component time_independent_potassium_current
  g_K1 = 0.75 * sqrt(Ko / 5.4)
  E_K = R * T / F * ln(Ko / Ki)
  i_K1 = g_K1 * K1_infinity * (V - E_K)
Component time_independent_potassium_current_K1_gate
  alpha_K1 = 1020 / (1 + exp(0.2385 * (V - E_K - 59.215)))
  beta_K1 = 1000 * (0.49124 * exp(0.08032 * (V - E_K + 5.476)) + exp(0.06175 * (V - E_K - 594.31))) / (1 + exp((-0.5143) * (V - E_K + 4.753)))
  K1_infinity = alpha_K1 / (alpha_K1 + beta_K1)
Component plateau_potassium_current
  values: g_Kp = 0.00552 milliS per microF
  Kp = 1 / (1 + exp((7.488 - V) / 5.98))
  i_Kp = g_Kp * Kp * (V - E_K)
Component sodium_activated_potassium_current
  values: nKNa = 2.8, kdKNa = 66 millimolar
  g_K_Na = 0 * 0.12848
  pona = 0.85 / (1 + (kdKNa / Nai)^nKNa)
  pov = 0.8 - 0.65 / (1 + exp((V + 125) / 15))
  i_K_Na = g_K_Na * pona * pov * (V - E_K)
Component ATP_sensitive_potassium_current
  values: i_K_ATP_on = 1, nATP = 0.24, nicholsarea = 5e-05, ATPi = 3 millimolar, hATP = 2, kATP = 0.00025 millimolar
  g_K_ATP = i_K_ATP_on * 0.000193 / nicholsarea
  pATP = 1 / (1 + (ATPi / kATP)^hATP)
  GKbaraATP = g_K_ATP * pATP * (Ko / 4)^nATP
  i_K_ATP = GKbaraATP * (V - E_K)
Component transient_outward_current
  g_to = 0.05
  rvdv = exp(V / 100)
  i_to = g_to * zdv^3 * ydv * rvdv * (V - E_K)
Component transient_outward_current_zdv_gate
  values: zdv = 0.0114
  alpha_zdv = 10000 * exp((V - 40) / 25) / (1 + exp((V - 40) / 25))
  beta_zdv = 10000 * exp((-(V + 90)) / 25) / (1 + exp((-(V + 90)) / 25))
  tau_zdv = 1 / (alpha_zdv + beta_zdv)
  zdv_ss = alpha_zdv / (alpha_zdv + beta_zdv)
  d(zdv)/dtime = (zdv_ss - zdv) / tau_zdv
Component transient_outward_current_ydv_gate
  values: ydv = 0.99998
  alpha_ydv = 15 / (1 + exp((V + 60) / 5))
  beta_ydv = 100 * exp((V + 25) / 5) / (1 + exp((V + 25) / 5))
  tau_ydv = 1 / (alpha_ydv + beta_ydv)
  ydv_ss = alpha_ydv / (alpha_ydv + beta_ydv)
  d(ydv)/dtime = (ydv_ss - ydv) / tau_ydv
Component sarcolemmal_calcium_pump
  values: K_mpCa = 0.0005 millimolar, I_pCa = 1.15 microA per microF
  i_p_Ca = I_pCa * Cai / (K_mpCa + Cai)
Component sodium_background_current
  values: g_Nab = 0.004 milliS per microF
  i_Na_b = g_Nab * (V - E_Na)
Component calcium_background_current
  values: g_Cab = 0.003016 milliS per microF
  E_Ca = R * T / (2 * F) * ln(Cao / Cai)
  i_Ca_b = g_Cab * (V - E_Ca)
Component sodium_potassium_pump
  values: I_NaK = 2.25 microA per microF, K_mNai = 10 millimolar, K_mKo = 1.5 millimolar
  sigma = 1 / 7 * (exp(Nao / 67.3) - 1)
  f_NaK = 1 / (1 + 0.1245 * exp((-0.1) * V * F / (R * T)) + 0.0365 * sigma * exp((-V) * F / (R * T)))
  i_NaK = I_NaK * f_NaK * 1 / (1 + (K_mNai / Nai)^2) * Ko / (Ko + K_mKo)
Component non_specific_calcium_activated_current
  values: K_m_ns_Ca = 0.0012 millimolar
  P_ns_Ca = 0 * 1.75e-07
  I_ns_Na = P_ns_Ca * 1^2 * V * F^2 / (R * T) * (gamma_Nai * Nai * exp(1 * V * F / (R * T)) - gamma_Nao * Nao) / (exp(1 * V * F / (R * T)) - 1)
  I_ns_K = P_ns_Ca * 1^2 * V * F^2 / (R * T) * (gamma_Ki * Ki * exp(1 * V * F / (R * T)) - gamma_Ko * Ko) / (exp(1 * V * F / (R * T)) - 1)
  i_ns_Na = I_ns_Na * 1 / (1 + (K_m_ns_Ca / Cai)^3)
  i_ns_K = I_ns_K * 1 / (1 + (K_m_ns_Ca / Cai)^3)
  i_ns_Ca = i_ns_Na + i_ns_K
Component Na_Ca_exchanger
  values: c1 = 0.00025 microA per microF, c2 = 0.0001 millimolar, gamma = 0.15
  i_NaCa = c1 * exp((gamma - 1) * V * F / (R * T)) * (exp(V * F / (R * T)) * Nai^3 * Cao - Nao^3 * Cai) / (1 + c2 * exp((gamma - 1) * V * F / (R * T)) * (exp(V * F / (R * T)) * Nai^3 * Cao + Nao^3 * Cai))
Component calcium_dynamics
  values: G_rel_max = 60000 per second, G_rel_overload = 4000 per second, tau_tr = 0.18 second, K_mrel = 0.0008 millimolar, delta_Ca_ith = 0.00018 millimolar, CSQN_max = 10 millimolar, K_mCSQN = 0.8 millimolar, K_mup = 0.00092 millimolar, I_up = 8.75 millimolar per second, Ca_NSR_max = 15 millimolar, Cai = 0.000123 millimolar, Cao = 1.8 millimolar, Ca_JSR = 1.762 millimolar, Ca_NSR = 1.764 millimolar, K_mTn = 0.0005 millimolar, K_mCMDN = 0.00238 millimolar, Tn_max = 0.07 millimolar, CMDN_max = 0.05 millimolar, APtrack = 0, APtrack2 = 0, APtrack3 = 0, Cainfluxtrack = 0, OVRLDtrack = 0, OVRLDtrack2 = 0, OVRLDtrack3 = 0, CSQNthresh = 0.7 millimolar, Logicthresh = 0.98
  V_JSR = 0.0048 / 0.68 * V_myo
  V_NSR = 0.0552 / 0.68 * V_myo
  d(APtrack)/dtime = {100000 * (1 - APtrack) - 500 * APtrack if dVdt > 150000; otherwise (-500) * APtrack}
  d(APtrack2)/dtime = {100000 * (1 - APtrack2) - 500 * APtrack2 if APtrack < 0.2 and APtrack > 0.18; otherwise (-500) * APtrack2}
  d(APtrack3)/dtime = {100000 * (1 - APtrack3) - 500 * APtrack3 if APtrack < 0.2 and APtrack > 0.18; otherwise (-10) * APtrack3}
  d(Cainfluxtrack)/dtime = {(-A_cap) * (i_CaCa + i_Ca_T - i_NaCa + i_p_Ca + i_Ca_b) / (2 * V_myo * F) if APtrack > 0.2; 0 if APtrack2 > 0.01 and APtrack <= 0.2; otherwise (-500) * Cainfluxtrack}
  d(OVRLDtrack)/dtime = {50000 * (1 - OVRLDtrack) if 1 / (1 + K_mCSQN / Ca_NSR) > CSQNthresh and OVRLDtrack3 < 0.37 and APtrack3 < 0.37; otherwise (-500) * OVRLDtrack}
  d(OVRLDtrack2)/dtime = {50000 * (1 - OVRLDtrack2) if OVRLDtrack > Logicthresh and OVRLDtrack2 < Logicthresh; otherwise (-500) * OVRLDtrack2}
  d(OVRLDtrack3)/dtime = {50000 * (1 - OVRLDtrack3) if OVRLDtrack > Logicthresh and OVRLDtrack3 < Logicthresh; otherwise (-10) * OVRLDtrack3}
  G_rel = {G_rel_max * (Cainfluxtrack - delta_Ca_ith) / (K_mrel + Cainfluxtrack - delta_Ca_ith) * (1 - APtrack2) * APtrack2 if Cainfluxtrack > delta_Ca_ith; G_rel_overload * (1 - OVRLDtrack2) * OVRLDtrack2 if Cainfluxtrack <= delta_Ca_ith and OVRLDtrack2 > 0; otherwise 0}
  i_rel = G_rel * (Ca_JSR - Cai)
  i_up = I_up * Cai / (Cai + K_mup)
  K_leak = I_up / Ca_NSR_max
  i_leak = K_leak * Ca_NSR
  i_tr = (Ca_NSR - Ca_JSR) / tau_tr
  d(Ca_JSR)/dtime = 1 / (1 + CSQN_max * K_mCSQN / (K_mCSQN + Ca_JSR)^2) * (i_tr - i_rel)
  d(Ca_NSR)/dtime = (-i_tr) * V_JSR / V_NSR - i_leak + i_up
  d(Cai)/dtime = 1 / (1 + CMDN_max * K_mCMDN / (K_mCMDN + Cai)^2 + Tn_max * K_mTn / (K_mTn + Cai)^2) * ((-A_cap) * (i_CaCa + i_Ca_T - 2 * i_NaCa + i_p_Ca + i_Ca_b) / (2 * V_myo * F) + i_rel * V_JSR / V_myo + (i_leak - i_up) * V_NSR / V_myo)
Component ionic_concentrations
  values: Nai = 12.3 millimolar, Nao = 132 millimolar, Ki = 140.22 millimolar, Ko = 4.5 millimolar, A_cap = 1.434e-07 mm2, preplength = 0.001 mm, radius = 0.00011 mm
  volume = pi * preplength * radius^2
  V_myo = 0.68 * volume
  d(Nai)/dtime = (-(i_Na + i_CaNa + i_Na_b + i_ns_Na + i_NaCa * 3 + i_NaK * 3)) * A_cap / (V_myo * F)
  d(Ki)/dtime = (-(i_CaK + i_Kr + i_Ks + i_K1 + i_Kp + i_K_Na + i_K_ATP + i_to + i_ns_K + (-i_NaK) * 2)) * A_cap / (V_myo * F)